Organism: Citrobacter amalonaticus

Sub-pathway: acetate and pyruvate from L-glutamate
Step 2 of 4: Methylaspartate ammonia-lyase, UniProt O66145, EC 4.3.1.2
  (2S,3S)-3-methyl-L-aspartate = mesaconate + NH4(+) [RHEA:12829]
  Cofactors: Mg(2+)

Pathway: L-glutamate degradation via mesaconate pathway (amino-acid degradation) in Citrobacter amalonaticus.
